thyroid hormone metabolism II (via conjugation and/or degradation)

Organisms with evidence: Rattus norvegicus, Homo sapiens
Source: MetaCyc
The source copy stores no step order; order and directions below are inferred from shared metabolites.

Identifier: PWY-6261
Pathway class: Thyroid Hormone Metabolism
Expected taxonomic range: Vertebrata
Key reactions: 3,5,3'-triiodo-L-thyronine sulfotransferase; L-thyroxine sulfotransferase; 3,5,3'-triiodo-L-thyronine acyl UDP-glucuronosyltransferase; L-thyroxine acyl UDP-glucuronosyltransferase; 3,5,3'-triiodo-L-thyronine phenol UDP-glucuronosyltransferase; L-thyroxine phenol UDP-glucuronosyltransferase

Reaction steps:
1. L-thyroxine + a reduced unknown electron carrier => 3,5,3'-triiodo-L-thyronine + iodide + an oxidized unknown electron carrier + H+ (EC 1.21.99.4; THYROXINE-DEIODINASE-RXN)
   enzyme: L-thyroxine 5'-deiodinase [Rattus norvegicus], encoded by Dio1 (P24389); cofactors: selenide, L-selenocysteine; inhibited by propylthiouracil (irreversible)
   enzyme: L-thyroxine 5'-deiodinase [Homo sapiens], encoded by DIO2 (Q92813); cofactors: selenide, L-selenocysteine
2. 3,5,3'-triiodo-L-thyronine => 3,3',5-triiodothyroacetate (RXN-10611)
   no enzyme is linked to this step in the database
3. UDP-α-D-glucuronate + 3,3',5-triiodothyroacetate => triiodothyroacetate ester glucuronide + UDP (EC 2.4.1.17; RXN-10618)
   enzyme: triiodothyroacetate acyl UDP-glucuronosyltransferase, gene not recorded
4. UDP-α-D-glucuronate + 3,3',5-triiodothyroacetate => triiodothyroacetate ether glucuronide + UDP + H+ (EC 2.4.1.17; RXN-10619)
   enzyme: triiodothyroacetate phenol UDP-glucuronosyltransferase, gene not recorded
   follows step 2
5. UDP-α-D-glucuronate + 3,5,3'-triiodo-L-thyronine => 3,5,3'-triiodo-L-thyronine phenolic β-D-glucuronide + UDP + H+ (EC 2.4.1.17; RXN-10607)
   enzyme: 3,5,3'-triiodo-L-thyronine phenol UDP-glucuronosyltransferase [Homo sapiens], encoded by UGT1A8 (Q9HAW9)
   follows step 1
6. UDP-α-D-glucuronate + 3,5,3'-triiodo-L-thyronine => 3,5,3'-triiodo-L-thyronine acyl β-D-glucuronide + UDP + H+ (EC 2.4.1.17; RXN-10609)
   enzyme: 3,5,3'-triiodo-L-thyronine acyl UDP-glucuronosyltransferase [Homo sapiens], encoded by UGT1A3 (P35503)
   follows step 1
7. 3,5,3'-triiodo-L-thyronine => thyronamine (RXN-10613)
   no enzyme is linked to this step in the database
   follows step 1
8. 3,5,3'-triiodo-L-thyronine + 3'-phosphoadenylyl-sulfate => adenosine 3',5'-bisphosphate + H+ + triiodothyronine sulfate (EC 2.8.2.1; RXN-10615)
   enzyme: 3,5,3'-triiodo-L-thyronine sulfotransferase [Homo sapiens], encoded by SULT1A2 (P50226)
   enzyme: 3,5,3'-triiodo-L-thyronine sulfotransferase [Homo sapiens], encoded by SULT1A1 (OK/SW-cl.88); inhibited by 2,6-dichloro-4-nitrophenol
   follows step 1
9. L-thyroxine => tetraiodothyroacetate (RXN-10610)
   no enzyme is linked to this step in the database
10. UDP-α-D-glucuronate + tetraiodothyroacetate => tetraiodothyroacetate ether glucuronide + UDP + H+ (EC 2.4.1.17; RXN-10616)
   enzyme: tetraiodothyroacetate phenol UDP-glucuronosyltransferase, gene not recorded
11. UDP-α-D-glucuronate + tetraiodothyroacetate => tetraiodothyroacetate ester glucuronide + UDP (EC 2.4.1.17; RXN-10617)
   enzyme: tetraiodothyroacetate acyl UDP-glucuronosyltransferase, gene not recorded
   follows step 9
12. UDP-α-D-glucuronate + L-thyroxine => L-thyroxine phenolic β-D-glucuronide + UDP + H+ (EC 2.4.1.17; RXN-10606)
   enzyme: L-thyroxine phenol UDP-glucuronosyltransferase [Homo sapiens], encoded by UGT1A3 (P35503); inhibited by troglitazone, emodin, imipramine, (Z,Z)-bilirubin-IX α, 17β-estradiol, 26,26,26,27,27,27-hexafluoro-1α,23(S),25-trihydroxyvitamin D3
13. UDP-α-D-glucuronate + L-thyroxine => L-thyroxine acyl β-D-glucuronide + UDP + H+ (EC 2.4.1.17; RXN-10608)
   enzyme: L-thyroxine acyl UDP-glucuronosyltransferase [Homo sapiens], encoded by UGT1A3 (P35503)
14. L-thyroxine => 3-iodothyronamine (RXN-10612)
   no enzyme is linked to this step in the database
15. L-thyroxine + 3'-phosphoadenylyl-sulfate => adenosine 3',5'-bisphosphate + H+ + thyroxine sulfate (EC 2.8.2.1; RXN-10614)
   enzyme: L-thyroxine sulfotransferase [Homo sapiens], encoded by SULT1A1 (OK/SW-cl.88), SULT1A2 (P50226)

Genes (6): Dio1, DIO2, UGT1A8, UGT1A3, SULT1A2, SULT1A1
